Organism: Salmonella paratyphi A (strain AKU_12601)

Sub-pathway: pyridoxal 5'-phosphate from pyridoxamine 5'-phosphate
Step 1 of 1: Pyridoxine/pyridoxamine 5'-phosphate oxidase, gene pdxH (SSPA1305), UniProt B5BKC1, EC 1.4.3.5
  pyridoxamine 5'-phosphate + O2 + H2O = pyridoxal 5'-phosphate + H2O2 + NH4(+) [RHEA:15817]
  pyridoxine 5'-phosphate + O2 = pyridoxal 5'-phosphate + H2O2 [RHEA:15149]
  Cofactors: FMN
  Function: Catalyzes the oxidation of either pyridoxine 5'-phosphate (PNP) or pyridoxamine 5'-phosphate (PMP) into pyridoxal 5'-phosphate (PLP).
  Evidence for the pathway: by sequence model

Sub-pathway: pyridoxal 5'-phosphate from pyridoxine 5'-phosphate
Step 1 of 1: Pyridoxine/pyridoxamine 5'-phosphate oxidase, gene pdxH (SSPA1305), UniProt B5BKC1, EC 1.4.3.5
  pyridoxamine 5'-phosphate + O2 + H2O = pyridoxal 5'-phosphate + H2O2 + NH4(+) [RHEA:15817]
  pyridoxine 5'-phosphate + O2 = pyridoxal 5'-phosphate + H2O2 [RHEA:15149]
  Cofactors: FMN
  Evidence for the pathway: by sequence model

Pathway: pyridoxal 5'-phosphate salvage (cofactor metabolism) in Salmonella paratyphi A (strain AKU_12601).
